SPNS1 Hsap PMID:36161949
Organism: Homo sapiens
Type: Gene Ontology causal activity model
Gene products: MFSD2A, SPNS1

Activities:
1. lysophospholipid:sodium symporter activity, enabled by SPNS1 [direct assay: PMID 36161949]
   occurs in: lysosome [PMID 36161949]
   part of: lysophospholipid transport (input lysophosphatidylethanolamine; input lysophosphatidylethanolamine zwitterion) [PMID 36161949]
2. lysophospholipid:sodium symporter activity, enabled by MFSD2A [direct assay: PMID 36161949]
   occurs in: lysosome [PMID 36161949]
   part of: lysophospholipid transport [PMID 36161949]